Pathway figure: Rationale and workflow of CRISPR-BEST
Paper: Highly efficient DSB-free base editing for streptomycetes with CRISPR-BEST. Yaojun Tong, et al. Proc Natl Acad Sci U S A. 2019 Oct 8;116(41):20366-20375. PMC6789908, F1
Possible Homo sapiens genes, matched automatically to the figure's text: GC, PSG5, PAM, KY

Caption: Rationale and workflow of CRISPR-BEST. (A) The CRISPR-BEST plasmid is a pSG5 replicon-based, temperature-sensitive E. coli–Streptomyces shuttle plasmid. The displayed plasmid map is CRISPR-cBEST, in which the core component is the fusion protein of S. coelicolor A3(2) codon-optimized rAPOBEC1, Cas9n (D10A), and UGI. The key component of CRISPR-aBEST is a fusion protein of S. coelicolor A3(2) codon-optimized ecTadA, and Cas9n (D10A). Expression of the fusion proteins is controlled by a promoter PtipA. In our tests, the leakage expression is enough to carry out the base editing functionality; stronger expression can be induced by adding thiostrepton. (B) The sgRNA cassette is under control of the promoter PermE*. A PCR-free, 1-step ssDNA bridging approach can be applied for the 20-bp spacer cloning. (C and D) Overview of the base editing strategies for CRISPR-cBEST and CRISPR-aBEST, respectively. The target nucleotide within the editing window is indicated in red and the possible active domains in each step is shown in a brighter color. First, sgRNA (purple) binds to D10A Cas9n (blue), ending up with Cas9n:sgRNA complex. Second, the Cas9n:sgRNA complex finds and binds its target DNA, which mediates the separation of the double-stranded DNA to form the R-loop structure. Third (C), for C-to-T editing, a tethered Streptomyces-optimized cytidine deaminase rAPOBEC1 (green) converts the target C in the nontargeted strand to a U by cytidine deamination. Due to the inhibition of the nucleotide excision repair (NER) pathway by UGI, the cellular mismatch repair (MMR) becomes the dominant DNA repair pathway. It preferentially repairs the mismatch in a nicked strand. Therefore, the G in the targeted strand, which is nicked by D10A Cas9n, is going to be efficiently replaced by A and, in the next replication cycle, repaired to a T:A base pair. (D) For A-to-G editing, a tethered Streptomyces-optimized adenosine deaminase ecTadA heterodimer (cyan-yellow) converts the target A in the nontargeted strand to an I by deamination. As I is read as G by DNA polymerase, the resulting I:T heteroduplex is permanently converted to a G:C base pair during DNA replication. (E) Representation of the possible amino acid exchanges resulting from CRISPR-BEST. Blue lines indicate that the edited nucleotide is in the coding strand, while red lines indicate that the edited nucleotide is in the noncoding strand. The thickness of the lines indicates the number of possible routes that can end up with the same amino acid exchange by CRISPR-BEST.
